EC 3.4.21.26: prolyl oligopeptidase (BRENDA) (part 10 of 10)

Tang, J.; Yan, L.; Weng, L.; Sun, L.; Liu, G.; Cao, M. Purification and characterization of a prolyl endopeptidase from round scad (Decapterus maruadsi) skeletal muscle and its role in collagen degradation (2016), Mod. Food Sci. Technol., 32, 122-129 .
Organisms: Decapterus maruadsi
Protein: round scad
Natural substrates and products: fish muscle collagen + H2O -> ? (the enzyme hydrolysis site is at the carboxyl terminus of prolyl residues)
Function: physiological function (the enzyme participates in post-mortem fish collagen degradation)
Source tissue: skeletal muscle
Subunits: x * 82000, calculated from amino acid sequence
pH optimum: 6
Temperature optimum: 35 °C
pH stability: 5-7.5 (good stability is observed in the pH range of 5.0 to 7.5)
Purification: ammonium sulfate precipitation, DEAE-Sephacel column chromatography, phenyl Sepharose column chromatography, and Q-Sepharose column chromatography
Names used: PEP; prolyl endopeptidase

Xu, P.; Bao, R.; Zhang, Y.; Lu, E.; Feng, F.; Zhang, L.; Li, J.; Wang, J.; Tan, X.; Tang, M.; Hu, C.; Li, G.; Zhang, C. Prolyl oligopeptidase regulates progesterone secretion via the ERK signaling pathway in murine luteal cells (2019), Mol. Reprod. Dev., 86, 714-726 .
Organisms: Mus musculus
Substrates and products: succinyl-Gly-L-Pro-L-Leu-Gly-L-Pro-7-amido-4-methylcoumarin + H2O -> succinyl-Gly-L-Pro-L-Leu-Gly-L-Pro + 7-amino-4-methylcoumarin
Inhibitors (-): KYP-2047 selective inhibitor, i.e (2S)-1[(2S)-1-(1-oxo-4-phenylbutyl)-2-pyrrolidinylcarbonyl]-2-pyrrolidinecarbonitrile
Function: physiological function enzyme overexpression increases progesterone secretion, increases ERK1/2 phosphorylation and increases the expression of steroidogenic factor 1. The enzyme regulates progesterone secretion by stimulating the expression of CYP11A, 3beta-hydroxysteroid dehydrogenase, and steroidogenic acute regulatory protein in luteal cells
Source tissue: corpus luteum; luteal cell
Subunits: x * 80000, SDS-PAGE
Names used: PEP; POP; PREP

Hostalkova, A.; Opletal, L.; Kunes, J.; Novak, Z.; Hrabinova, M.; Chlebek, J.; Cegan, L.; Cahlikova, L. Alkaloids from Peumus boldus and their acetylcholinesterase, butyrylcholinesterase and prolyl oligopeptidase inhibition activity (2015), Nat. Prod. Commun., 10, 577-580 .
Organisms: Homo sapiens
Substrates and products: Z-Gly-L-Pro-4-nitroanilide + H2O -> Z-Gly-L-Pro + 4-nitroaniline
Inhibitors (-): Berberine; boldine; galanthamine; isocorydine; laurotetanine; not inhibited by huperzine A; N-methyllaurotetanine; norisocorydine; pallidine; reticuline; sinoacutine; Z-prolyl-prolinal
IC50: 0.1354 mM for N-methyllaurotetanine (pH and temperature not specified in the publication); 0.1423 mM for Berberine (pH and temperature not specified in the publication); 0.1431 mM for sinoacutine (pH and temperature not specified in the publication); 0.3204 mM for norisocorydine (pH and temperature not specified in the publication); 0.3923 mM for reticuline (pH and temperature not specified in the publication); 0.5224 mM for laurotetanine (pH and temperature not specified in the publication); 0.5897 mM for pallidine (pH and temperature not specified in the publication); 0.6028 mM for boldine (pH and temperature not specified in the publication); 1 mM for galanthamine (IC50 above 1.0 mM, pH and temperature not specified in the publication); 1 mM for isocorydine (IC50 above 1.0 mM, pH and temperature not specified in the publication); 2.8 mM for Z-prolyl-prolinal (pH and temperature not specified in the publication)
Source tissue: blood
Names used: POP

Maruyama, Y.; Matsubara, S.; Kimura, A.P. Mouse prolyl oligopeptidase plays a role in trophoblast stem cell differentiation into trophoblast giant cell and spongiotrophoblast (2017), Placenta, 53, 8-15 .
Organisms: Mus musculus
Substrates and products: succinyl-Gly-L-Pro-L-Leu-Gly-L-Pro-7-amido-4-methylcoumarin + H2O -> succinyl-Gly-L-Pro-L-Leu-Gly-L-Pro + 7-amino-4-methylcoumarin
Inhibitors (-): KYP-2047 (specific inhibitor, complete inhibition at 0.06 mM); SUAM-14746 (specific inhibitor, complete inhibition at 0.03 mM)
Function: physiological function (the enzyme plays a role in trophoblast stem cell differentiation into trophoblast giant cell and spongiotrophoblast)
Localisation: cytoplasm
Source tissue: placenta; trophoblast stem cell
Names used: PREP; prolyl endopeptidase

Fajtova, P.; Stefanic, S.; Hradilek, M.; Dvorak, J.; Vondrasek, J.; Jilkova, A.; Ulrychova, L.; McKerrow, J.H.; Caffrey, C.R.; Mares, M.; Horn, M. Prolyl oligopeptidase from the blood fluke Schistosoma mansoni From functional analysis to anti-schistosomal inhibitors (2015), PLoS Negl. Trop. Dis., 9, e0003827 .
Organisms: Homo sapiens, Schistosoma mansoni
Protein: W8GKU3 (blood fluke) [Schistosoma mansoni]
Substrates and products: Abz-Ala-Ala-Pro-4-nitrophenylalanine + H2O -> Abz-Ala-Ala-Pro + 4-nitrophenylalanine (about 10% activity compared to Abz-Lys-Pro-4-nitrophenylalanine) [Homo sapiens]; Abz-Ala-Ala-Pro-4-nitrophenylalanine + H2O -> Abz-Ala-Ala-Pro + 4-nitrophenylalanine (about 50% activity compared to Abz-Lys-Pro-4-nitrophenylalanine) [Schistosoma mansoni]; Abz-Ala-Pro-Ala-4-nitrophenylalanine + H2O -> Abz-Ala-Pro + L-Ala-4-nitrophenylalanine (about 10% activity compared to Abz-Lys-Pro-4-nitrophenylalanine) [Homo sapiens]; Abz-Ala-Pro-Ala-4-nitrophenylalanine + H2O -> Abz-Ala-Pro + L-Ala-4-nitrophenylalanine (about 27% activity compared to Abz-Lys-Pro-4-nitrophenylalanine) [Schistosoma mansoni]; Abz-Ala-Pro-Gly-4-nitrophenylalanine + H2O -> Abz-Ala-Pro + Gly-4-nitrophenylalanine (about 20% activity compared to Abz-Lys-Pro-4-nitrophenylalanine) [Homo sapiens]; Abz-Ala-Pro-Gly-4-nitrophenylalanine + H2O -> Abz-Ala-Pro + Gly-4-nitrophenylalanine (about 40% activity compared to Abz-Lys-Pro-4-nitrophenylalanine) [Schistosoma mansoni]; Abz-Gly-Gly-Pro-4-nitrophenylalanine + H2O -> Abz-Gly-Gly-Pro + 4-nitrophenylalanine (about 2% activity compared to Abz-Lys-Pro-4-nitrophenylalanine) [Homo sapiens]; Abz-Gly-Gly-Pro-4-nitrophenylalanine + H2O -> Abz-Gly-Gly-Pro + 4-nitrophenylalanine (about 20% activity compared to Abz-Lys-Pro-4-nitrophenylalanine) [Schistosoma mansoni]; Abz-Gly-Pro-4-nitrophenylalanine + H2O -> Abz-Gly-Pro + 4-nitrophenylalanine (about 20% activity compared to Abz-Lys-Pro-4-nitrophenylalanine) [Schistosoma mansoni]; Abz-Gly-Pro-4-nitrophenylalanine + H2O -> Abz-Gly-Pro + 4-nitrophenylalanine (about 7% activity compared to Abz-Lys-Pro-4-nitrophenylalanine) [Homo sapiens]; Abz-Lys-Pro-4-nitrophenylalanine + H2O -> Abz-Lys-Pro + 4-nitrophenylalanine (100% activity) [Homo sapiens, Schistosoma mansoni]; alpha-melanocyte-stimulating hormone + H2O -> acetyl-SYSMEHFRWGKP + L-Val (acetyl-SYSMEHFRWGKPV) [Schistosoma mansoni]; angiotensin I + H2O -> DRVYIHP + FHL (DRVYIHPFHL) [Schistosoma mansoni]; angiotensin II + H2O -> DRVYIHP + L-Phe (DRVYIHPF) [Schistosoma mansoni]; bradykinin + H2O -> RPP + GFSP + L-Phe-L-Arg (RPPGFSPFR) [Schistosoma mansoni]; L-Lys-L-Pro-7-amido-4-methylcoumarin + H2O -> L-Lys-L-Pro + 7-amino-4-methylcoumarin (about 3% activity compared to Z-Gly-L-Pro-7-amido-4-methylcoumarin) [Schistosoma mansoni]; L-Lys-L-Pro-7-amido-4-methylcoumarin + H2O -> L-Lys-L-Pro + 7-amino-4-methylcoumarin (about 5% activity compared to Z-Gly-L-Pro-7-amido-4-methylcoumarin) [Homo sapiens]; luteinizing-hormone-releasing hormone + H2O -> pEHWSYGLRP + Gly (pEHWSYGLRPG) [Schistosoma mansoni]; no activity with Abz-L-Pro-L-Pro-4-nitrophenylalanine, Abz-L-Pro-L-Pro-L-Ala-4-nitrophenylalanine, Gly-L-Pro-7-amido-4-methylcoumarin, and L-Pro-7-amido-4-methylcoumarin [Homo sapiens, Schistosoma mansoni]; no activity with human hemoglobin, human serum albumin, human collagen type I, and human collagen type IV [Schistosoma mansoni]; neurotensin + H2O -> pELYENKP + RRP + YIL (pELYENKPRRPYIL) [Schistosoma mansoni]; oxytocin + H2O -> CYIQNCP + L-Leu-Gly (CYIQNCPLG) [Schistosoma mansoni]; substance P + H2O -> RPKP + QQFFGLM (RPKPQQFFGLM) [Schistosoma mansoni]; succinyl-Gly-Pro-Leu-Gly-Pro-7-amido-4-methylcoumarin + H2O -> succinyl-Gly-Pro-Leu-Gly-Pro + 7-amino-4-methylcoumarin (about 58% activity compared to Z-Gly-L-Pro-7-amido-4-methylcoumarin) [Homo sapiens]; succinyl-Gly-Pro-Leu-Gly-Pro-7-amido-4-methylcoumarin + H2O -> succinyl-Gly-Pro-Leu-Gly-Pro + 7-amino-4-methylcoumarin (about 65% activity compared to Z-Gly-L-Pro-7-amido-4-methylcoumarin) [Schistosoma mansoni]; vassopresin + H2O -> CYFQNCP + L-Arg-Gly (CYFQNCPRG) [Schistosoma mansoni]; Z-Ala-Pro-7-amido-4-carbamoylmethylcoumarin + H2O -> Z-Ala-Pro + 7-amino-4-carbamoylmethylcoumarin (about 60% activity compared to Z-Lys-Pro-7-amido-4-carbamoylmethylcoumarin) [Schistosoma mansoni]; Z-Ala-Pro-7-amido-4-carbamoylmethylcoumarin + H2O -> Z-Ala-Pro + 7-amino-4-carbamoylmethylcoumarin (about 90% activity compared to Z-Lys-Pro-7-amido-4-carbamoylmethylcoumarin) [Homo sapiens]
Substrates and products: Z-Arg-Pro-7-amido-4-carbamoylmethylcoumarin + H2O -> Z-Arg-Pro + 7-amino-4-carbamoylmethylcoumarin (about 87% activity compared to Z-Lys-Pro-7-amido-4-carbamoylmethylcoumarin) [Homo sapiens]; Z-Arg-Pro-7-amido-4-carbamoylmethylcoumarin + H2O -> Z-Arg-Pro + 7-amino-4-carbamoylmethylcoumarin (about 90% activity compared to Z-Lys-Pro-7-amido-4-carbamoylmethylcoumarin) [Schistosoma mansoni]; Z-Asn-Pro-7-amido-4-carbamoylmethylcoumarin + H2O -> Z-Asn-Pro + 7-amino-4-carbamoylmethylcoumarin (about 30% activity compared to Z-Lys-Pro-7-amido-4-carbamoylmethylcoumarin) [Homo sapiens]; Z-Asn-Pro-7-amido-4-carbamoylmethylcoumarin + H2O -> Z-Asn-Pro + 7-amino-4-carbamoylmethylcoumarin (about 40% activity compared to Z-Lys-Pro-7-amido-4-carbamoylmethylcoumarin) [Schistosoma mansoni]; Z-Asp-Pro-7-amido-4-carbamoylmethylcoumarin + H2O -> Z-Asp-Pro + 7-amino-4-carbamoylmethylcoumarin (about 10% activity compared to Z-Lys-Pro-7-amido-4-carbamoylmethylcoumarin) [Schistosoma mansoni]; Z-Asp-Pro-7-amido-4-carbamoylmethylcoumarin + H2O -> Z-Asp-Pro + 7-amino-4-carbamoylmethylcoumarin (about 5% activity compared to Z-Lys-Pro-7-amido-4-carbamoylmethylcoumarin) [Homo sapiens]; Z-Gln-Pro-7-amido-4-carbamoylmethylcoumarin + H2O -> Z-Gln-Pro + 7-amino-4-carbamoylmethylcoumarin (about 38% activity compared to Z-Lys-Pro-7-amido-4-carbamoylmethylcoumarin) [Homo sapiens, Schistosoma mansoni]; Z-Glu-Pro-7-amido-4-carbamoylmethylcoumarin + H2O -> Z-Glu-Pro + 7-amino-4-carbamoylmethylcoumarin (about 18% activity compared to Z-Lys-Pro-7-amido-4-carbamoylmethylcoumarin) [Homo sapiens]; Z-Glu-Pro-7-amido-4-carbamoylmethylcoumarin + H2O -> Z-Glu-Pro + 7-amino-4-carbamoylmethylcoumarin (about 20% activity compared to Z-Lys-Pro-7-amido-4-carbamoylmethylcoumarin) [Schistosoma mansoni]; Z-Gly-L-Pro-7-amido-4-methylcoumarin + H2O -> Z-Gly-L-Pro + 7-amino-4-methylcoumarin (100% activity) [Schistosoma mansoni]; Z-Gly-Pro-7-amido-4-carbamoylmethylcoumarin + H2O -> Z-Gly-Pro + 7-amino-4-carbamoylmethylcoumarin (about 22% activity compared to Z-Lys-Pro-7-amido-4-carbamoylmethylcoumarin) [Homo sapiens]; Z-Gly-Pro-7-amido-4-carbamoylmethylcoumarin + H2O -> Z-Gly-Pro + 7-amino-4-carbamoylmethylcoumarin (about 70% activity compared to Z-Lys-Pro-7-amido-4-carbamoylmethylcoumarin) [Schistosoma mansoni]; Z-His-Pro-7-amido-4-carbamoylmethylcoumarin + H2O -> Z-His-Pro + 7-amino-4-carbamoylmethylcoumarin (about 58% activity compared to Z-Lys-Pro-7-amido-4-carbamoylmethylcoumarin) [Homo sapiens]; Z-His-Pro-7-amido-4-carbamoylmethylcoumarin + H2O -> Z-His-Pro + 7-amino-4-carbamoylmethylcoumarin (about 65% activity compared to Z-Lys-Pro-7-amido-4-carbamoylmethylcoumarin) [Schistosoma mansoni]; Z-Ile-Pro-7-amido-4-carbamoylmethylcoumarin + H2O -> Z-Ile-Pro + 7-amino-4-carbamoylmethylcoumarin (about 60% activity compared to Z-Lys-Pro-7-amido-4-carbamoylmethylcoumarin) [Schistosoma mansoni]; Z-Ile-Pro-7-amido-4-carbamoylmethylcoumarin + H2O -> Z-Ile-Pro + 7-amino-4-carbamoylmethylcoumarin (about 92% activity compared to Z-Lys-Pro-7-amido-4-carbamoylmethylcoumarin) [Homo sapiens]; Z-Leu-Pro-7-amido-4-carbamoylmethylcoumarin + H2O -> Z-Leu-Pro + 7-amino-4-carbamoylmethylcoumarin (about 50% activity compared to Z-Lys-Pro-7-amido-4-carbamoylmethylcoumarin) [Schistosoma mansoni]; Z-Leu-Pro-7-amido-4-carbamoylmethylcoumarin + H2O -> Z-Leu-Pro + 7-amino-4-carbamoylmethylcoumarin (about 70% activity compared to Z-Lys-Pro-7-amido-4-carbamoylmethylcoumarin) [Homo sapiens]; Z-Lys-Pro-7-amido-4-carbamoylmethylcoumarin + H2O -> Z-Lys-Pro + 7-amino-4-carbamoylmethylcoumarin (100% activity) [Homo sapiens, Schistosoma mansoni]; Z-Met-Pro-7-amido-4-carbamoylmethylcoumarin + H2O -> Z-Met-Pro + 7-amino-4-carbamoylmethylcoumarin (about 67% activity compared to Z-Lys-Pro-7-amido-4-carbamoylmethylcoumarin) [Schistosoma mansoni]; Z-Met-Pro-7-amido-4-carbamoylmethylcoumarin + H2O -> Z-Met-Pro + 7-amino-4-carbamoylmethylcoumarin (about 68% activity compared to Z-Lys-Pro-7-amido-4-carbamoylmethylcoumarin) [Homo sapiens]
Substrates and products: Z-Phe-Pro-7-amido-4-carbamoylmethylcoumarin + H2O -> Z-Phe-Pro + 7-amino-4-carbamoylmethylcoumarin (about 48% activity compared to Z-Lys-Pro-7-amido-4-carbamoylmethylcoumarin) [Homo sapiens]; Z-Phe-Pro-7-amido-4-carbamoylmethylcoumarin + H2O -> Z-Phe-Pro + 7-amino-4-carbamoylmethylcoumarin (about 65% activity compared to Z-Lys-Pro-7-amido-4-carbamoylmethylcoumarin) [Schistosoma mansoni]; Z-Pro-Pro-7-amido-4-carbamoylmethylcoumarin + H2O -> Z-Pro-Pro + 7-amino-4-carbamoylmethylcoumarin (about 3% activity compared to Z-Lys-Pro-7-amido-4-carbamoylmethylcoumarin) [Homo sapiens, Schistosoma mansoni]; Z-Ser-Pro-7-amido-4-carbamoylmethylcoumarin + H2O -> Z-Ser-Pro + 7-amino-4-carbamoylmethylcoumarin (about 30% activity compared to Z-Lys-Pro-7-amido-4-carbamoylmethylcoumarin) [Homo sapiens]; Z-Ser-Pro-7-amido-4-carbamoylmethylcoumarin + H2O -> Z-Ser-Pro + 7-amino-4-carbamoylmethylcoumarin (about 60% activity compared to Z-Lys-Pro-7-amido-4-carbamoylmethylcoumarin) [Schistosoma mansoni]; Z-Thr-Pro-7-amido-4-carbamoylmethylcoumarin + H2O -> Z-Thr-Pro + 7-amino-4-carbamoylmethylcoumarin (about 50% activity compared to Z-Lys-Pro-7-amido-4-carbamoylmethylcoumarin) [Schistosoma mansoni]; Z-Thr-Pro-7-amido-4-carbamoylmethylcoumarin + H2O -> Z-Thr-Pro + 7-amino-4-carbamoylmethylcoumarin (about 75% activity compared to Z-Lys-Pro-7-amido-4-carbamoylmethylcoumarin) [Homo sapiens]; Z-Trp-Pro-7-amido-4-carbamoylmethylcoumarin + H2O -> Z-Trp-Pro + 7-amino-4-carbamoylmethylcoumarin (about 23% activity compared to Z-Lys-Pro-7-amido-4-carbamoylmethylcoumarin) [Homo sapiens]; Z-Trp-Pro-7-amido-4-carbamoylmethylcoumarin + H2O -> Z-Trp-Pro + 7-amino-4-carbamoylmethylcoumarin (about 30% activity compared to Z-Lys-Pro-7-amido-4-carbamoylmethylcoumarin) [Schistosoma mansoni]; Z-Tyr-Pro-7-amido-4-carbamoylmethylcoumarin + H2O -> Z-Tyr-Pro + 7-amino-4-carbamoylmethylcoumarin (about 60% activity compared to Z-Lys-Pro-7-amido-4-carbamoylmethylcoumarin) [Homo sapiens]; Z-Tyr-Pro-7-amido-4-carbamoylmethylcoumarin + H2O -> Z-Tyr-Pro + 7-amino-4-carbamoylmethylcoumarin (about 70% activity compared to Z-Lys-Pro-7-amido-4-carbamoylmethylcoumarin) [Schistosoma mansoni]; Z-Val-Pro-7-amido-4-carbamoylmethylcoumarin + H2O -> Z-Val-Pro + 7-amino-4-carbamoylmethylcoumarin (about 20% activity compared to Z-Lys-Pro-7-amido-4-carbamoylmethylcoumarin) [Homo sapiens]; Z-Val-Pro-7-amido-4-carbamoylmethylcoumarin + H2O -> Z-Val-Pro + 7-amino-4-carbamoylmethylcoumarin (about 38% activity compared to Z-Lys-Pro-7-amido-4-carbamoylmethylcoumarin) [Schistosoma mansoni]
Inhibitors (-): 3,4-dichloroisocoumarin [Homo sapiens]; 3,4-dichloroisocoumarin (77.3% inhibition at 0.1 mM) [Schistosoma mansoni]; antipain [Homo sapiens]; antipain (32.4% inhibition at 0.02 mM) [Schistosoma mansoni]; Aprotinin [Homo sapiens]; Aprotinin (1.4% inhibition at 0.05 mM) [Schistosoma mansoni]; benzamidine [Homo sapiens]; benzamidine (3.7% inhibition at 0.01 mM) [Schistosoma mansoni]; bestatin [Homo sapiens]; bestatin (2.3% inhibition at 0.001 mM) [Schistosoma mansoni]; diisopropyl fluorophosphate [Homo sapiens]; diisopropyl fluorophosphate (complete inhibition at 0.1 mM) [Schistosoma mansoni]; E64 [Homo sapiens]; E64 (6.5% inhibition at 0.01 mM) [Schistosoma mansoni]; EDTA [Homo sapiens]; EDTA (3.8% inhibition at 1 mM) [Schistosoma mansoni]; leupeptin [Homo sapiens]; leupeptin (2.3% inhibition at 0.02 mM) [Schistosoma mansoni]; N-p-tosyl-L-phenylalanine chloromethylketone (67.2% inhibition at 0.001 mM) [Schistosoma mansoni]; N-p-tosyl-L-phenylalanine-chloromethylketone [Homo sapiens]; Nalpha-tosyl-L-lysine chloromethylketone (38.3% inhibition at 0.001 mM) [Schistosoma mansoni]; Nalpha-tosyl-L-lysine-chloromethylketone [Homo sapiens]; Pefabloc SC [Homo sapiens]; Pefabloc SC (12% inhibition at 1 mM) [Schistosoma mansoni]; pepstatin A [Homo sapiens]; pepstatin A (7.3% inhibition at 0.001 mM) [Schistosoma mansoni]; phenylmethylsulfonyl fluoride [Homo sapiens]; phenylmethylsulfonyl fluoride (47.6% inhibition at 1 mM) [Schistosoma mansoni]; Soybean trypsin inhibitor [Homo sapiens]; Soybean trypsin inhibitor (12.3% inhibition at 0.01 mM) [Schistosoma mansoni]; SUAM 14746 (i.e. 3-([4-[2-(E)-styrylphenoxy]butanoyl]-L-4-hydroxyprolyl)thiazolidine) [Homo sapiens, Schistosoma mansoni]; Y-29794 oxalate [Homo sapiens, Schistosoma mansoni]; Z-Ala-Pro-aldehyde [Homo sapiens, Schistosoma mansoni]; Z-Ala-Pro-chloromethylketone [Homo sapiens]; Z-Ala-Pro-chloromethylketone (complete inhibition at 0.001 mM) [Schistosoma mansoni]; Z-Arg-Pro-aldehyde [Homo sapiens, Schistosoma mansoni]; Z-Arg-Pro-chloromethylketone [Homo sapiens, Schistosoma mansoni]; Z-Gly-Pro-aldehyde [Homo sapiens, Schistosoma mansoni]; Z-Lys-Pro-aldehyde [Homo sapiens, Schistosoma mansoni]; Z-Pro [Homo sapiens]; Z-Pro (41.1% inhibition at 0.1 mM) [Schistosoma mansoni]; Z-Pro-Pro [Homo sapiens]; Z-Pro-Pro (37.6% inhibition at 0.1 mM) [Schistosoma mansoni]; Z-Pro-Pro-aldehyde [Homo sapiens]; Z-Pro-Pro-aldehyde (complete inhibition at 0.001 mM) [Schistosoma mansoni]; Z-Tyr-Pro-aldehyde [Homo sapiens, Schistosoma mansoni]
IC50: 0.0000029 mM for Z-Arg-Pro-chloromethylketone (at pH 8.0 and 37°C) [Schistosoma mansoni]; 0.0000032 mM for Z-Ala-Pro-chloromethylketone (at pH 8.0 and 37°C) [Schistosoma mansoni]; 0.0000048 mM for Z-Arg-Pro-chloromethylketone (at pH 8.0 and 37°C) [Homo sapiens]; 0.000012 mM for Z-Pro-Pro-aldehyde (at pH 8.0 and 37°C) [Homo sapiens]; 0.0000168 mM for Z-Ala-Pro-chloromethylketone (at pH 8.0 and 37°C) [Homo sapiens]; 0.000083 mM for SUAM 14746 (at pH 8.0 and 37°C) [Homo sapiens]; 0.000092 mM for SUAM 14746 (at pH 8.0 and 37°C) [Schistosoma mansoni]; 0.00016 mM for Z-Pro-Pro-aldehyde (at pH 8.0 and 37°C) [Schistosoma mansoni]; 0.00049 mM for Y-29794 oxalate (at pH 8.0 and 37°C) [Homo sapiens]; 0.0013 mM for Z-Arg-Pro-aldehyde (at pH 8.0 and 37°C) [Schistosoma mansoni]; 0.0024 mM for Z-Arg-Pro-aldehyde (at pH 8.0 and 37°C) [Homo sapiens]; 0.003 mM for Z-Lys-Pro-aldehyde (at pH 8.0 and 37°C) [Schistosoma mansoni]; 0.0031 mM for Z-Ala-Pro-aldehyde (at pH 8.0 and 37°C) [Schistosoma mansoni]; 0.0044 mM for Z-Tyr-Pro-aldehyde (at pH 8.0 and 37°C) [Schistosoma mansoni]; 0.0061 mM for Z-Ala-Pro-aldehyde (at pH 8.0 and 37°C) [Homo sapiens]; 0.0061 mM for Z-Gly-Pro-aldehyde (at pH 8.0 and 37°C) [Schistosoma mansoni]; 0.0072 mM for Z-Lys-Pro-aldehyde (at pH 8.0 and 37°C) [Homo sapiens]; 0.0076 mM for Z-Gly-Pro-aldehyde (at pH 8.0 and 37°C) [Homo sapiens]; 0.0086 mM for Y-29794 oxalate (at pH 8.0 and 37°C) [Schistosoma mansoni]; 0.011 mM for Z-Tyr-Pro-aldehyde (at pH 8.0 and 37°C) [Homo sapiens]
Source tissue: adult [Schistosoma mansoni]; cercaria [Schistosoma mansoni]; egg [Schistosoma mansoni]; integument [Schistosoma mansoni]; miracidium [Schistosoma mansoni]; not observed in the gastrodermis, gut lumen and muscular tissues [Schistosoma mansoni]; parenchyma [Schistosoma mansoni]; sporocyst [Schistosoma mansoni]
Subunits: x * 80000, SDS-PAGE [Schistosoma mansoni]; x * 82000, calculated from amino acid sequence [Schistosoma mansoni]
pH optimum: 8 [Schistosoma mansoni]
pH range: 6-10 (about 30% activity at pH 6.0, about 70% activity at pH 7.0, 100% activity at pH 8.0, about 60% activity at pH 9.0, about 40% activity at pH 10.0, no enzyme activity below pH 5.0) [Schistosoma mansoni]
Cloning: expressed in Escherichia coli BL21(DE3) cells [Schistosoma mansoni]
Purification: Hi-Trap column chromatography and Mono Q column chromatography [Schistosoma mansoni]
Names used: POP [Homo sapiens, Schistosoma mansoni]

Van Elzen, R.; Schoenmakers, E.; Brandt, I.; Van Der Veken, P.; Lambeir, A. Ligand-induced conformational changes in prolyl oligopeptidase A kinetic approach (2017), Protein Eng. Des. Sel., 30, 219-226 .
Organisms: Homo sapiens, Sus scrofa
Protein: PREP (P48147) [Homo sapiens]; PREP (P23687) [Sus scrofa]
Natural substrates and products: bradykinin + H2O -> ? [Sus scrofa, Homo sapiens]
Substrates and products: Gly-Pro-4-nitrophenyl ester + H2O -> Gly-Pro + 4-nitrophenol [Sus scrofa, Homo sapiens]; N-benzyloxycarbonyl-Gly-Pro-4-nitrophenyl ester + H2O -> N-benzyloxycarbonyl-Gly-Pro + 4-nitrophenol [Sus scrofa, Homo sapiens]; succinyl-Ala-Pro-4-nitrophenyl ester + H2O -> succinyl-Ala-Pro + 4-nitrophenol [Sus scrofa, Homo sapiens]
Inhibitors (-): (2S)-1-[[(2S)-1-(1-oxo-4-phenylbutyl)-2-pyrrolidinyl]carbonyl]-2-pyrrolidinecarbonitrile (i.e. KYP-2047, hyperbolic kinetics of KYP-2047 binding to human PREP with pseudo-firstorder rate constant, Van't Hoff plot for binding of KYP-2047 to human PREP, a covalent bond is formed between the nitrile group of KYP-2047 and the active site serine) [Homo sapiens]; (2S)-1-[[(2S)-1-(1-oxo-4-phenylbutyl)-2-pyrrolidinyl]carbonyl]-2-pyrrolidinecarbonitrile (i.e. KYP-2047) [Sus scrofa]
Ki: 0.000001 mM for (2S)-1-[[(2S)-1-(1-oxo-4-phenylbutyl)-2-pyrrolidinyl]carbonyl]-2-pyrrolidinecarbonitrile (pH 7.5, 37°C, recombinant enzyme) [Homo sapiens]
KM: steady-state kinetics and thermodynamics, comparison of human and porcine enzymes, human and porcine PREP have a similar kinetic behavior, overview [Sus scrofa, Homo sapiens]
Function: human PREP behaves identically to the porcine homologue, displaying a double bell-shaped pH profile and a pH-dependent solvent kinetic isotope effect of the kcat/Km, features that set it apart from the related exopeptidase dipeptidyl peptidase IV (DPP IV) [Sus scrofa, Homo sapiens]
pH optimum: 7.5 (assay at) [Sus scrofa]; 7.5-8 (recombinant enzyme) [Homo sapiens]
Temperature optimum: 37 °C (assay at) [Sus scrofa, Homo sapiens]
Cloning: gene PREP, recombinant expression of N-terminally His6-tagged enzyme in Escherichia coli strain BL21(DE3) [Homo sapiens]
Purification: recombinant His6-tagged enzyme from Escherichia coli strain BL21(DE3) by nickel affinity chromatography and anion exchange chromatography [Homo sapiens]
Names used: PREP [Sus scrofa, Homo sapiens]; prolyl oligopeptidase [Sus scrofa, Homo sapiens]

Kocadag Kocazorbaz, E.; Zihnioglu, F. Purification, characterization and the use of recombinant prolyl oligopeptidase from Myxococcus xanthus for gluten hydrolysis (2017), Protein Expr. Purif., 129, 101-107 .
Organisms: Myxococcus xanthus, Myxococcus xanthus ATCC 25232
Natural substrates and products: wheat gluten + H2O -> ? [Myxococcus xanthus, Myxococcus xanthus ATCC 25232]
Substrates and products: IGF-1 + H2O -> ? (H-Gly-Pro-Glu-OH) [Myxococcus xanthus, Myxococcus xanthus ATCC 25232]; no activity with Ala-Pro-4-nitroanilide, Arg-Pro-4-nitroanilide, Val-Ala-4-nitroanilide, Gly-Pro-4-nitroanilide, Leu-4-nitroanilide, Pro-4-nitroanilide, Glu-4-nitroanilide, and Glu-Ala-4-nitroanilide [Myxococcus xanthus, Myxococcus xanthus ATCC 25232]; Substance P + H2O -> ? (Arg-Pro-Lys-Pro-Gln-Gln-Phe-Phe-Gly-Leu-Met-NH2) [Myxococcus xanthus, Myxococcus xanthus ATCC 25232]; succinyl-Gly-L-Pro-4-nitroanilide + H2O -> succinyl-Gly-L-Pro + 4-nitroaniline [Myxococcus xanthus]; succinyl-L-Ala-L-Pro-4-nitroanilide + H2O -> succinyl-L-Ala-L-Pro + 4-nitroaniline [Myxococcus xanthus]; succinyl-L-Arg-L-Pro-4-nitroanilide + H2O -> succinyl-L-Arg-L-Pro + 4-nitroaniline [Myxococcus xanthus]; Z-Gly-L-Pro-4-nitroanilide + H2O -> Z-Gly-L-Pro + 4-nitroaniline (highest activity) [Myxococcus xanthus, Myxococcus xanthus ATCC 25232]
Metals and ions: not influenced by Na+, Li2+ and Ca2+ [Myxococcus xanthus]
Inhibitors (-): Ba2+ (48% residual activity at 10 mM) [Myxococcus xanthus]; Cd2+ (complete inhibition at 0.05 mM) [Myxococcus xanthus]; Cu2+ (57% residual activity at 1 mM) [Myxococcus xanthus]; dithiothreitol (86% residual activity at 5 mM) [Myxococcus xanthus]; EDTA (94% residual activity at 1 mM) [Myxococcus xanthus]; Hg2+ (complete inhibition at 0.05 mM) [Myxococcus xanthus]; K+ (63% residual activity at 1 mM) [Myxococcus xanthus]; Mg2+ (87% residual activity at 1 mM) [Myxococcus xanthus]; Mn2+ (87% residual activity at 1 mM) [Myxococcus xanthus]; not inhibited by p-aminobenzamidine, 1,10-phenanthroline and 2-mercaptoethanol [Myxococcus xanthus]; Ni2+ (58% residual activity at 0.05 mM) [Myxococcus xanthus]; phenylmethylsulfonyl fluoride (18% residual activity at 1 mM) [Myxococcus xanthus]; Z-Pro-prolinal (30% residual activity at 0.1 mM) [Myxococcus xanthus]
KM: 0.2 mM for succinyl-L-Ala-L-Pro-4-nitroanilide (at pH 7.5 and 37°C) [Myxococcus xanthus]
Specific activity: 3.8 µmol/min/mg (homogenate, at pH 7.5 and 37°C) [Myxococcus xanthus]; 226 µmol/min/mg (60.3fold purified enzyme, at pH 7.5 and 37°C) [Myxococcus xanthus]
Localisation: cytosol [Myxococcus xanthus]
Subunits: x * 70000, SDS-PAGE [Myxococcus xanthus]
pH optimum: 7.5 [Myxococcus xanthus]
Temperature optimum: 37 °C [Myxococcus xanthus]
pI: 6.3 (isoelectric focusing) [Myxococcus xanthus]
pH stability: 6-8.5 (the purified enzyme is stable in a pH range of 6.0-8.5) [Myxococcus xanthus]
Thermal stability: 4-37 °C (the purified enzyme is stable over broad range of temperature (4-37°C) retaining 100% activity and retaining 50% activity at 50°C) [Myxococcus xanthus]
Storage: 4°C, recombinant enzyme, 6 weeks, 50% loss of activity [Myxococcus xanthus]
Cloning: expressed in Escherichia coli BL21(DE3) cells [Myxococcus xanthus]
Purification: Ni-NTA affinity column chromatography and Ultragel AcA 44 gel filtration [Myxococcus xanthus]
Names used: POP [Myxococcus xanthus]